Pathway: formaldehyde degradation
Organism: Bradyrhizobium sp. (strain BTAi1 / ATCC BAA-1182)

Class: One-carbon metabolism

Sub-pathway: formate from formaldehyde (glutathione route)
Step 1 of 3: Glutathione-dependent formaldehyde-activating enzyme, gene gfa (BBta_5971), UniProt A5EP16, EC 4.4.1.22
  S-(hydroxymethyl)glutathione = glutathione + formaldehyde [RHEA:22488]
  Cofactors: Zn(2+)
  Function: Catalyzes the condensation of formaldehyde and glutathione to S-hydroxymethylglutathione.
  Evidence for the pathway: by sequence model
